# 3-cresol,NADPH:oxogen oxidoreductase (2-hydroxylating)
KEGG reaction R03566

[Equation]
3-Cresol + Oxygen + NADPH + H+ <=> 2,3-Dihydroxytoluene + NADP+ + H2O

[Compounds]
H2O (C00001, H2O)
NADPH (C00005, C21H30N7O17P3)
NADP+ (C00006, C21H29N7O17P3)
Oxygen (C00007, O2)
H+ (C00080, H)
3-Cresol (C01467, C7H8O)
2,3-Dihydroxytoluene (C02923, C7H8O2)

[Substrate-product pairs]
NADPH / NADP+ (RC00001)
3-Cresol / 2,3-Dihydroxytoluene (RC00236)

[Pathways]
Toluene degradation (map00623)
Microbial metabolism in diverse environments (map01120)

[Enzymes]
phenol 2-monooxygenase (NADPH) (EC 1.14.13.7)

[Orthologs]
phenol 2-monooxygenase (NADPH) (K03380)
